Sema6c (MGI:MGI:1338032)
Organism: Mus musculus
Type: Gene Ontology causal activity model

Annotated activities:
- Sema6c has semaphorin receptor binding; input Plxna1 [physical interaction: PMID 17145500]